3,4,5,3',4',5'-hexachlorobiphenyl
Corvus macrorhynchos, Comparative Toxicogenomics Database, MeSH C027309

3,4,5,3',4',5'-hexachlorobiphenyl results in increased expression of mRNA:
- CYP1A5 (PMID 16177242)
